1-Hexadecanoyl-2-(9Z-octadecenoyl)-sn-glycero-3-phosphoethanolamine
KEGG compound C13877

[Properties]
Formula: C39H76NO8P
Exact mass: 717.5309
Mol weight: 717.9964

[Classification]
Lipids > GP  Glycerophospholipids > GP02 Glycerophosphoethanolamines > GP0201 Diacylglycerophosphoethanolamines

[Cross-references]
PubChem: 854122
ChEBI: 34083 60286 73124
LIPIDMAPS: LMGP02010009
PDB-CCD: 6OU[PDBj]
3DMET: B05664
NIKKAJI: J773.256B
